microtubule-binding protein TANGLED1
KEGG ortholog K18636
Symbol: TAN1

## Functional classification
KEGG Orthology (KO) > Brite Hierarchies > Protein families: signaling and cellular processes > Cytoskeleton proteins
Cytoskeleton proteins > Eukaryotic cytoskeleton proteins > Microtubules > Tubulin-binding proteins > Others

## Genes in model organisms
Arabidopsis thaliana (thale cress): ATN
Oryza sativa japonica (Japanese rice): 4329290

## References
Smith LG et al. Tangled1: a microtubule binding protein required for the spatial control of cytokinesis in maize. J Cell Biol 152:231-6 (2001) doi:10.1083/jcb.152.1.231
